MNXR187761: reaction in the MetaNetX namespace

Reaction: Urolithin C + Acceptor + H2O = a reduced two electron carrier + urolithin M6
Not balanced or not checked.
Compounds:
- Urolithin C (MNXM145202; chebi:174255), C13H8O5, charge 0, SMILES O=C1OC2=C(C=CC(O)=C2)C2=C1C=C(O)C(O)=C2
- Acceptor (MNXM8975; keggC:C00028)
- H2O (WATER; mnx:WATER), H2O, charge 0, SMILES [H]O[H]
- a reduced two electron carrier (MNXM36; metacycM:Donor-H2), H4*, charge 0, SMILES [H][*]([H])([H])[H]
- urolithin M6 (MNXM818757; metacycM:CPD-20713), C13H8O6, charge 0, SMILES O=C1OC2=CC(O)=CC=C2C2=C(O)C(O)=C(O)C=C12

The same reaction in each source database:
- MetaCyc RXN-19215: urolithin M6 + a reduced two electron carrier => urolithin C + H2O + an oxidized electron carrier
- ModelSEED rxn48014: Donor-H2 + 3,8,9,10-tetrahydroxy-urolithin = H2O + Acceptor + 3,8,9-trihydroxy-urolithin
